MNXR164680: reaction in the MetaNetX namespace

Reaction: 2 a reduced ferredoxin [iron-sulfur] cluster + 2 H(+) + O2 + Rif5 intermediate 1 = 2 an oxidized ferredoxin [iron-sulfur] cluster + Rif5 intermediate 2 + H2O
Mass and charge balanced.
Compounds:
- a reduced ferredoxin [iron-sulfur] cluster (MNXM169; metacycM:Reduced-ferredoxins), Fe2S2*8, charge 1, SMILES [*][*][Fe+2]1([*][*])[S-2][Fe+3]([*][*])([*][*])[S-2]1
- H(+) (MNXM1; mnx:PROTON), H, charge 1, SMILES [H+]
- O2 (MNXM735438; chebi:15379), O2, charge 0, SMILES O=O
- Rif5 intermediate 1 (MNXM819259; metacycM:CPD-21870), C35H45NO12, charge 0, SMILES CC1=C(O)C2=C3C(=O)C=C(NC(=O)/C(C)=C\C=C\[C@H](C)[C@H](O)[C@@H](C)[C@@H](O)[C@@H](C)[C@H](O)[C@H](C)[C@@H](O)[C@@H](CO)/C(O)=C(/C)C(=O)C3=C1O)C2=O
- an oxidized ferredoxin [iron-sulfur] cluster (MNXM178; metacycM:Oxidized-ferredoxins), Fe2S2*8, charge 2, SMILES [*][*][Fe+3]1([*][*])[S-2][Fe+3]([*][*])([*][*])[S-2]1
- Rif5 intermediate 2 (MNXM819257; metacycM:CPD-21868), C35H45NO13, charge 0, SMILES CC1=C(O)C2=C3C(=O)C=C(NC(=O)/C(C)=C\C=C\[C@H](C)[C@H](O)[C@@H](C)[C@@H](O)[C@@H](C)[C@H](O)[C@H](C)[C@@H](O)[C@@H](CO)C(O)O[C@@]4(C)OC1=C3C4=O)C2=O
- H2O (WATER; mnx:WATER), H2O, charge 0, SMILES [H]O[H]

The same reaction in each source database:
- MetaCyc RXN-20249: Rif5 intermediate 1 + dioxygen + 2 a reduced ferredoxin [iron-sulfur] cluster + 2 H+ => Rif5 intermediate 2 + H2O + 2 an oxidized ferredoxin [iron-sulfur] cluster
